Nicotine
Rodentia, Comparative Toxicogenomics Database, MeSH D009538

Effects on cell and tissue processes:
- Nicotine affects monoatomic ion transport, in Uterus, Epithelial Cells (PMID 9165711)
